Organism: Pongo abelii (Sumatran orangutan) (Pongo pygmaeus abelii)

Sub-pathway: UDP-alpha-D-xylose from UDP-alpha-D-glucuronate
Step 1 of 1: UDP-glucuronic acid decarboxylase 1, gene UXS1, UniProt Q5R885, EC 4.1.1.35
  UDP-alpha-D-glucuronate + H(+) => UDP-alpha-D-xylose + CO2 [RHEA:23916]
  Cofactors: NAD(+)
  Regulation: Under low NAD(+) conditions, UXS1 forms an inactive UDP-4-ketoxylose intermediate bound to NADH, impairing the synthesis of core tetrasaccharide. The inactive NADH-bound UXS1 can be rescued by UDP-4-keto-6-deoxyglucose, produced by TGDS, which mimics the UDP-4-ketoxylose intermediate and acts as an enzyme-rescue metabolite. UDP-4-keto-6-deoxyglucose is used by the inactive NADH-bound UXS1 to produce UDP-6-deoxyglucose and NAD(+) within the catalytic pocket of UXS1, regenerating the essential cofactor NAD(+).
  Location: Golgi apparatus, Golgi stack membrane; Single-pass type II membrane protein. Endoplasmic reticulum membrane; Single-pass type II membrane protein
  Function: Catalyzes the NAD-dependent decarboxylation of UDP-glucuronic acid to UDP-xylose. Necessary for the biosynthesis of the core tetrasaccharide in glycosaminoglycan biosynthesis. Catalyzes the synthesis of UDP-xylose in two steps: the hydroxyl group of UDP-glucuronic acid is first oxidized using an enzyme-bound NAD(+) as electron acceptor, favoring the decarboxylation yielding a UDP-4-ketoxylose reaction intermediate and a reduced cofactor NADH bound to the catalytic pocket. In the second step, the 4-keto group is reduced resulting in UDP-xylose and the restoration of the enzyme to its NAD(+)-bound form.
  Evidence for the pathway: by similarity

Pathway: UDP-alpha-D-xylose biosynthesis (nucleotide-sugar biosynthesis) in Pongo abelii (Sumatran orangutan) (Pongo pygmaeus abelii).
